Immanuel2024 - Bacillus subtilis Levan Biosynthesis (BioModels MODEL2504110001): genome-scale metabolic model of Bacillus subtilis
we report an updated Bacillus subtilis model, wherein the metabolic pathway for levan biosynthesis is added. The revised genome-scale enzyme-constrained metabolic model (ecGEM) and performed simulations to increase levan biopolymer production capacity in B. subtilis.

The model has 1270 reactions, 1011 metabolites and 847 genes. Metabolites by compartment: cytoplasm or Unknown 780, extracellular 231.

Subsystems (reactions, genes):
- Transport: 244, 232
- Exchange: 230, 0
- Amino acids and related molecules: 207, 153
- Carbohydrates and related molecules: 196, 154
- Nucleotides and nucleic acids: 123, 68
- Lipids: 99, 55
- Coenzymes and prosthetic groups: 83, 76
- Cell wall: 27, 40
- EnzymeConstraints: 17, 0
- Membrane bioenergetics: 15, 46
- Other function: 13, 15
- Phosphate and sulfur: 13, 7
- EC 2.4.1.10: 1, 1
- EC 3.2.1.64: 1, 1
- EC 3.2.1.65: 1, 1

Biomass reaction B subtilis biomass demand: 0.000367 10_Formyltetrahydrofolate + 0.266902 L_Alanine + 0.00467 AMP + 0.193021 L_Arginine + 0.147987 L_Asparagine + 0.148014 L_Aspartate + 105.053 ATP + 0.003205 Calcium + 5e-06 cardiolipin B subtilis + 0.000251 CDP + 0.001042 CMP + 0.038902 CTP + 0.05699 L_Cysteine + 0.00011 diglucosyl 1 2 diacylglycerol + 0.022982 dATP + 0.01738 dCTP + 0.017398 dGTP + 0.022899 dTTP + 0.00345 Fe3 + 0.00018 GDP + 0.260335 L_Glutamine + 0.260378 L_Glutamate + 0.408288 Glycine + 0.000503 GMP + 0.003624 glycerol teichoic acid n45 unlinked unsubstituted + 0.002347 glycerol teichoic acid n45 unlinked D ala substituted + 0.001819 glycerol teichoic acid n45 unlinked glucose substituted + 0.062667 GTP + 105 H2O + 0.081739 L_Histidine + 0.269905 L_Isoleucine + 0.706312 K + 0.346445 L_Leucine + 7e-06 lipoteichoic acid n24 linked glucose substituted + 6e-06 lipoteichoic acid n24 linked N acetyl D glucosamine + 1.8e-05 lipoteichoic acid n24 linked D alanine substituted + 1.5e-05 lipoteichoic acid n24 linked unsubstituted + 0.323093 L_Lysine + 2.2e-05 lysylphophatidylglycerol + 8.6e-05 monoglucosyl 1 2 diacylglycerol + 0.113326 L_Methionine + 0.101714 Mg + 0.000266 Menaquinol_7 + 0.016164 Nicotinamide adenine dinucleotide + 0.000934 Nicotinamide adenine dinucleotide phosphate + 0.000216 Nicotinamide adenine dinucleotide phosphate reduced + 0.101817 Peptidoglycan subunit of Bacillus subtilis + 0.000176 phosphatidylglycerol B subtils + 0.175939 L_Phenylalanine + 0.000918 Diphosphate + 0.160642 L_Proline + 0.00056 phosphatidylethanolamine B subtilis + 0.216213 L_Serine + 6.6e-05 triglucosyl 1 2 diacylglycerol + 0.003112 minor teichoic acid acetylgalactosamine glucose phosphate n30 + 0.186317 L_Threonine + 0.054336 L_Tryptophan + 0.110824 L_Tyrosine + 0.041501 UTP + 0.306734 L_Valine => 104.997 ADP + 105 H + 104.986 Phosphate